Menthol (anaerobic) degradation pathway (EAWAG Biocatalysis/Biodegradation Database)

Menthol (anaerobic) Pathway Map
Menthol is a monoterpene found in many essential oils, including spearmint and peppermint. It is widely used in commercial products such as toothpaste, mouthwashes, cigarettes, foods, and medicines (Gelal et al., 1999). In 1984, world production of this popular compound was estimated to be 3500 tons.
Thauera terpenica strain 21Mol is able to grow on (-)-menthol, as well as on (-)-menthone, (+)-isomenthol, (+)-isopulegol, and (+)-pulegone (Foss and Harder, 1998). Based on the bacterium's apparent requirement for an oxygen functional group at the C-3 atom, Hylemon and Harder (1998) suggest that the menthol degradation pathway resembles the anaerobic oxidation and cleavage of cyclohexanol described by Dangel et al. (1989). In this proposed pathway, menthol and the related substrates listed above are first converted to menth-2-enone, which is then oxidized to mentha-1,2-dione. This compound may then be attacked by HSCoA to produce 3,7-dimethyl-5-oxo-octyl-CoA, which in turn may be degraded on Seubert's pathway (Hylemon and Harder, 1998).
Organisms known to start this pathway: Thauera terpenica strain 21Mol.

Reactions in order from the starting compound:
1. menthol dehydrogenase (EC 1.1.1.-): (-)-(1R,2S,5R)-Menthol + NAD+ => (-)-(2S,5R)-Menthone + NADH + H+; rule bt0002: secondary Alcohol to Ketone; reference: Hylemon PB, Harder J. FEMS Microbiol Rev (1998) 22(5): 475-88.
2. menthone dehydrogenase (EC 1.3.1.-): (-)-(2S,5R)-Menthone + NAD+ => (5R)-Menth-2-enone + NADH + H+; rule bt0320: substituted Cyclohexanone to substituted Cyclohexenone; reference: Hylemon PB, Harder J. FEMS Microbiol Rev (1998) 22(5): 475-88.
3. menth-2-enone hydratase (EC 4.2.1.-): (5R)-Menth-2-enone + H2O => (5R)-3-Hydroxymenthone; rule bt0021: 1-Oxo 2- or 3-ene derivative to 1-Oxo-3-hydroxy derivative; reference: Hylemon PB, Harder J. FEMS Microbiol Rev (1998) 22(5): 475-88.
4. 3-hydroxymenthone dehydrogenase (EC 1.1.1.-): (5R)-3-Hydroxymenthone + NAD+ => Mentha-1,3-dione + NADH + H+; rule bt0002: secondary Alcohol to Ketone; reference: Hylemon PB, Harder J. FEMS Microbiol Rev (1998) 22(5): 475-88.
5. mentha-1,3-dione-CoA ligase (EC 6.2.1.-): Mentha-1,3-dione + CoASH + ATP => 3,7-Dimethyl-5-oxo-octyl-CoA + ADP/AMP + Pi/PPi; rule bt0373: 1,3-Diketone to Ketone + Carboxylate; reference: Hylemon PB, Harder J. FEMS Microbiol Rev (1998) 22(5): 475-88.
6. no enzyme named: 3,7-Dimethyl-5-oxo-octyl-CoA => Carbon Dioxide; reference: Hylemon PB, Harder J. FEMS Microbiol Rev (1998) 22(5): 475-88.

Text map:
             (-)-(1R,2S,5R)-Menthol
          Thauera terpenica strain 21Mol
                         |
                         |
                         | menthol
                         | dehydrogenase
                         |
                         v
               (-)-(2S,5R)-Menthone
                         |
                         |
                         | menthone
                         | dehydrogenase
                         |
                         v
	         (5R)-Menth-2-enone
                         |
                         |
                         | menth-2-enone
                         | hydratase
                         |
                         v
               (5R)-3-Hydroxymenthone
                         |
                         |
                         | 3-hydroxymenthone
                         | dehydrogenase
                         |
                         v
                 Mentha-1,3-dione
                         |
                         |
                         | mentha-1,3-dione-
                         | CoA ligase
                         |
                         v
            3,7-Dimethyl-5-oxo-octyl-CoA
                         |
                         |
                         | A
                         v
                         |
                         |
                         v
                  Carbon dioxide